Transport systems of one family in the Transporter Classification Database (Putative transport proteins).

Uncharacterized protein of 298 aas and 7 TMSs in a 1 + 6 arrangement.
Example: UP of Candidatus Beckwithbacteria bacterium
Protein: AKM78941 - AKM78941.1 hypothetical protein UY43_C0001G0190 - Candidatus Beckwithbacteria bacterium GW2011_GWC1_49_16 - 7 TMS

Uncharacterized protein of 531 aas and 8 TMSs in a 1 + 7 arrangement.
Example: UP of Aquimarina aggregata
Protein: WP_066312078.1 - hypothetical protein - Aquimarina aggregata - 8 TMS

Uncharacterized protein of 511 aas and 7 TMSs with one N-terminal TMS, a large (~300 residue) hydrophilic domain, and a C-terminal 6 TMS domain.
Example: UP of Pseudomonas fluorescens
Protein: WP_046053143.1 - membrane protein - Pseudomonas fluorescens - 6 TMS

RimK domain protein ATP-grasp of 584 aas and 7 N-terminal TMSs.
Example: RimK daomin protein of Halobacterium sp. DL1
Protein: WP_009488228.1 - RimK domain protein ATP-grasp - Halobacterium sp. DL1 - 7 TMS

Uncharacterized protein of 555 aas and 7 TMSs.
Example: UP of candidate division SR1 bacterium
Protein: AHB41346.1 - hypothetical protein P148_SR1C00001G0555 - candidate division SR1 bacterium RAAC1_SR1_1 - 7 TMS

Inactive transglutaminase fused to 7 transmembrane helices. This protein has the topology typical of this family with 1 N-terminal domain and 6 or 7 C-terminal TMSs.
Example: UP of Vibrio hangzhouensis
Protein: SEG41633.1 - Inactive transglutaminase fused to 7 transmembrane helices - Vibrio hangzhouensis - 8 TMS

This is The Ubiquitous Uncharacterized 7 TMS Protein-1 (UUP1) Family (TC 9.B.237).